Transport systems of one family in the Transporter Classification Database (Pore-Forming Toxins (Proteins and Peptides)).

Diptericin of 106 aas, Dpt or Dipt. Disrupts bacterial membranes (Winans et al. 1999). In the Pfam attacin superfamily.
Example: Diptericin of Drosophila melanogaster (Fruit fly) [Insects]
Substrates: molecule
Protein: DptA (P24492) - Diptericin A - Drosophila melanogaster (Fruit fly) - 1 TMS - Secreted

Diptericin-like peptide, Dpt, of 140 aas and 1 TMS.
Example: Dpt homologue of Dendroctonus ponderosae (Mountain pine beetle) [Insects]
Substrates: molecule
Protein: U4UHJ7 - Uncharacterized protein - Dendroctonus ponderosae (Mountain pine beetle) - 1 TMS

Antimicrobial peptide of 181 aas
Example: Peptide of Sitophilus zeamais (Maize weevil) [Insects]
Substrates: molecule
Protein: B6RQP2 - Hypothetical antimicrobial peptide - Sitophilus zeamais (Maize weevil) - 1 TMS

Attacin-2 of 166 aas
Example: Attacin2 of Microdera dzhungarica [Insects (Animals)]
Substrates: molecule
Protein: W5U3Z6 - Attacin 2 - Microdera dzhungarica - 1 TMS

Diptericin homologue of 93 aas, LmDpt
Example: Diptericin of Locusta migratoria manilensis (Oriental migratory locust) [Insects (Animals)]
Substrates: molecule
Protein: K4PXJ9 - Lm-diptericin - Locusta migratoria manilensis (Oriental migratory locust)

Attacin-A of 224 aas, AttA
Example: AttA of Drosophila melanogaster (Fruit fly) [Insects (Animals)]
Substrates: molecule
Protein: AttA (P45884) - Attacin-A - Drosophila melanogaster (Fruit fly) - 1 TMS - Secreted

This is The Membrane-permeabilizing Peptide, Atticin (Atticin) Family (TC 1.C.115).